Pathway figure: Compartmentalization and metabolic regulation of glycolysis
Paper: Compartmentalization and metabolic regulation of glycolysis. Gregory G. Fuller, et al. J Cell Sci. 2021 Oct 15;134(20):jcs258469. PMC8572002, F3

Caption: Genetic regulation of G body formation. Hypoxia triggers activation of signaling pathways that are involved in energy homeostasis and required for G body formation (shown on the left). Inhibition of the TORC1 complex by rapamycin treatment prohibits G body formation. In addition to TORC1, Snf1, the yeast ortholog of the AMP-activated protein kinase (AMPK), and Ira2, a negative regulator of the pro-growth pathway (RAS to PKA), is required for G body formation. Hypoxia also triggers the production of superoxide radicals through mitochondrial dysfunction, and the expression of Sod1, the cytoplasmic enzyme that degrades superoxide radicals, is involved in G body formation. Many of the glycolysis enzymes strongly localize to G bodies, including the sequential set of enzymes, PFK and aldolase (see diagram on the right). However, TPI and GAPDH do not strongly localize to G bodies, suggesting the reactions they catalyze occur in the cytoplasm. Downstream of GAPDH, enolase and PYK, catalyzing the final two steps of glycolysis, localize to G bodies, suggesting that both the upstream and far downstream reactions occur in G bodies.
